# AX/b2 integrin
Type: complex
Organism: Homo sapiens
Identifier: SIGNOR-C171
Members: ITGB2, ITGAX

Targets:
- AX/b2 integrin (complex) up-regulates Cell_adhesion (phenotype) (indirect). PMID 25388208
- AX/b2 integrin (complex) up-regulates the activity of PTK2 (indirect). PMID 15688067